quercetin glucoside biosynthesis (Allium) (part 2 of 2)

Organisms with evidence: Allium cepa
Source: PlantCyc 17.0

Reaction steps (part 2 of 2):
4. UDP-α-D-glucose + quercetin-3-O-β-D-glucoside => quercetin 3,7-O-diglucoside + UDP (EC 2.4.1; RXN-8271)
   enzyme: quercetin-3-glucoside 7-O-glucosyltransferase [Allium cepa], encoded by UGT73G1; evidence: PMID 14568073. Note: A flavonol glucosyltransferase was isolated from the epidermis of yellow onions (Allium cepa) recombinantly expressed in Escherichia coli and biochemically characterized with regard to molecular function and catalytic properties. The quercetin-O-glucosyltransferase (UGT73G1) catalyzed the transglucosylation of a wider spectrum of flavonoids but expressing high regiospecificity towards the positions C-3 (C-ring), C-7 (A-ring) and C-4' (B-ring) forming mono- and diglucosides in the process. Within the scope of compounds tested and using quercetin as substrate the monoglucosides quercetin 4'-O-glucoside, quercetin-3-glucoside and quercetin 7-O-glucoside were formed together with the diglucosides quercetin 3,4'-O-diglucoside and quercetin 3,7-O-diglucoside. Quercetin-3-O-glucoside and quercetin 3,4'-O-diglucoside were the main products indicating the involvement of UGT73G1 in the biosynthesis of the predominant flavonol glucosides which occur in onion. The molecular weight of the protein determined by SDS-PAGE was between 52 and 54 kDa but was not further specified. When the recombinant UGT73G1 was incubated with quercetin-3-glucoside the main product was quercetin 3,4'-O-diglucoside and the minor product quercetin 3,7-O-diglucoside indicating that quercetin-3-glucoside is the major intermediate for the biosynthesis of both diglucosides.
   enzyme: quercetin-3-glucoside 7-O-glucosyltransferase [Allium cepa], encoded by UGT73J1; evidence: PMID 14568073. Note: A flavonol glucosyltransferase (UGT73J1) was isolated from the epidermis of yellow onions (Allium cepa) recombinantly expressed in Escherichia coli and biochemically characterized with regard to molecular function and catalytic properties. Within the range of the tested compounds the quercetin-O-glucosyltransferase catalyzed the transglucosylation of only one isoflavone substrate (FRAME:CPD-3141) forming genistin (minor product) and one flavonol substrate, i.e. quercetin-3-glucoside forming the diglucoside quercetin 3,7-O-diglucoside (major product) in the process. This underlines the high regiospecificity towards the C-7 (A-ring) position of the flavone/isoflavone molecules of the quercetin-7-O-glucosyltransferase. The main flavonol glucosides in onion are quercetin glucosides glucosylated in position 3 and 4' but other minor components glucosylated at C-7 (A-ring) also exist indicating the involvement of UGT73J1 in the formation of onion flavonol glucosides.
   enzyme: flavonol 7-O-glucosyltransferase [Arabidopsis thaliana], encoded by UGT73B2 (AT4G34135); evidence: PMID 14697269. Note: The cDNA encoding a flavonol 3-O-glucosyltransferase (AtGT-1) was isolated from Arabidopsis thaliana. Its molecular function of attaching glucose to the 3-O-position of the C-ring was confirmed as recombinant protein expressed in E. coli. However, although the enzyme preferred to glucosylate the 3-O-position of flavonols such as kaempferol, quercetin and isorhamnetin, flavonoids missing the 3-hydroxyl group such as the flavanones eriodictyol and naringenin or the flavones luteolin and apigenin were glucosylated with high efficiency at the 7-O-position of the A-ring. In contrary to the reported substrate specificity of this enzyme another author reported the characterization of an enzyme encoded by the same locus (At4g34135) that has been specific for the 7-O-position (A-ring) of flavonols, flavanones and flavones but also had a lower affinity to glucosylate the 3-O-position (C-ring) of kaempferol and quercetin, eventually also forming the flavonol 3,5-diglucosides. The reversed position preference of the two reported enzymes originating from the same locus remains to be validated but may reflect the low substrate specificity of that glucosyltransferase (UGT73B2). Additional information: The Arabidopsis locus At4g34135 consists of two splice variants (At4g34135.1 and At4g34135.2)
5. quercetin-3-O-β-D-glucoside + UDP-α-D-glucose => quercetin 3,4'-O-diglucoside + UDP (EC 2.4.1; RXN-13766)
   enzyme: quercetin-3,4'-O-glucosyltransferase [Allium cepa], encoded by UGT73G1; evidence: PMID 14568073. Note: A flavonol glucosyltransferase was isolated from the epidermis of yellow onions (Allium cepa) recombinantly expressed in Escherichia coli and biochemically characterized with regard to molecular function and catalytic properties. The quercetin-O-glucosyltransferase (UGT73G1) catalyzed the transglucosylation of a wider spectrum of flavonoids but expressing high regiospecificity towards the positions C-3 (C-ring), C-7 (A-ring) and C-4' (B-ring) forming mono- and diglucosides in the process. Within the scope of compounds tested and using quercetin as substrate the monoglucosides quercetin 4'-O-glucoside, quercetin-3-glucoside and quercetin 7-O-glucoside were formed together with the diglucosides quercetin 3,4'-O-diglucoside and quercetin 3,7-O-diglucoside. Quercetin-3-O-glucoside and quercetin 3,4'-O-diglucoside were the main products indicating the involvement of UGT73G1 in the biosynthesis of the predominant flavonol glucosides which occur in onion. The molecular weight of the protein determined by SDS-PAGE was between 52 and 54 kDa but was not further specified. When the recombinant UGT73G1 was incubated with quercetin-3-glucoside the main product was quercetin 3,4'-O-diglucoside and the minor product quercetin 3,7-O-diglucoside indicating that quercetin-3-glucoside is the major intermediate for the biosynthesis of both diglucosides.
   follows step 3
6. quercetin + UDP-α-D-glucose => quercetin 4'-O-β-D-glucoside + UDP + H+ (EC 2.4.1; RXN-10788)
   enzyme: quercetin-4'-O-glucosyltransferase [Allium cepa], gene not recorded; inhibited by Cu2+, p-chloromercuribenzoate. Note: A flavonol glucosyltransferase which showed strict specificity towards the 4'-O-position of the flavonol B-ring was partially purified from onion bulbs and biochemically characterized. According to the determined aglycone specificity the enzyme was designated as quercetin-4'-O-glucosyltransferase which besides quercetin also transglucosylated myricetin and rhamnetin with high activity and kaempferol, luteolin and apigenin with much lower specificity. The formed quercetin 4'-O-glucoside from quercetin is a major flavonol found in Allium cepa. The quercetin-4'-O-glucosyltransferase activity was independent of divalent cations but required SH groups for activity and enzyme stability.
   enzyme: quercetin 4'-O-glucosyltransferase [Arabidopsis thaliana], encoded by UGT74F1 (AT2G43840); evidence: PMID 12475971, 15352060, 18385129, 18248508. Note: UGT74F1 is a glucosyltransferase that acts on benzoate and salicylate [PMID 17085977, 11641410]. It also appears to act on anthranilate, quercetin, and 4-aminobenzoate. A closely related enzyme in Arabidopsis, UGT74F2 seems to possess many over-lapping activities, but, it appears to be expressed at a higher level, and does have some biochemical differences. For instance, while UGT74F2 can catalyze the formation of SGE and SAG in vitro, UGT74F1 only appears to promote the formation of SAG. There is in vivo evidence for its participation in salicylic acid modification based on the reduction of SAG observed in a ugt74f1 mutant. To date, the subcellular localization and precise biological function of UGT74F1 remain unknown, but, given its ability to act upon several different substrates, it may be involved in multiple biochemical pathways in planta.
   enzyme: quercetin-4'-O-glucosyltransferase [Allium cepa], encoded by UGT73G1; evidence: PMID 14568073. Note: A flavonol glucosyltransferase was isolated from the epidermis of yellow onions (Allium cepa) recombinantly expressed in Escherichia coli and biochemically characterized with regard to molecular function and catalytic properties. The quercetin-O-glucosyltransferase (UGT73G1) catalyzed the transglucosylation of a wider spectrum of flavonoids but expressing high regiospecificity towards the positions C-3 (C-ring), C-7 (A-ring) and C-4' (B-ring) forming mono- and diglucosides in the process. Within the scope of compounds tested and using quercetin as substrate the monoglucosides quercetin 4'-O-glucoside, quercetin-3-glucoside and quercetin 7-O-glucoside were formed together with the diglucosides quercetin 3,4'-O-diglucoside and quercetin 3,7-O-diglucoside. Quercetin-3-O-glucoside and quercetin 3,4'-O-diglucoside were the main products indicating the involvement of UGT73G1 in the biosynthesis of the predominant flavonol glucosides which occur in onion. The molecular weight of the protein determined by SDS-PAGE was between 52 and 54 kDa but was not further specified. When the recombinant UGT73G1 was incubated with quercetin-3-glucoside the main product was quercetin 3,4'-O-diglucoside and the minor product quercetin 3,7-O-diglucoside indicating that quercetin-3-glucoside is the major intermediate for the biosynthesis of both diglucosides.
   enzyme: quercetin 4'-O-glucosyltransferase [Arabidopsis thaliana], encoded by VTC5 (AT5G55120), VTC2 (AT4G26850); evidence: PMID 17877701. Note: Two genes, VTC2 and VTC5, in the Arabidopsis genome encode the GDP-L-galactose phosphorylase enzyme for ascorbate biosynthesis. VTC5 is generally expressed at a 100- to 1000-fold lower level than VTC2. VTC5 knockout mutants retain 80% of the wild-type ascorbate level suggesting VTC2 is the major isozyme. Double mutants of VTC2 VTC5 show growth arrest upon germination indicating that both enzymes are necessary for ascorbate biosynthesis.
   enzyme: Glyma.06G206700 [Glycine max], encoded by Glyma.06G206700
   enzyme: quercetin 4'-O-glucosyltransferase [Arabidopsis thaliana], encoded by UGT89B1 (AT1G73880), UGT88A1 (AT3G16520), UGT71B8 (AT3G21800)
   enzyme: Glyma.08G125600 [Glycine max], encoded by Glyma.08G125600
   enzyme: quercetin-4'-O-glucosyltransferase [Allium cepa], gene not recorded. Note: Enzyme activity of quercetin-4'-O-glucosyltransferase catalyzing the formation of quercetin 4'-O-glucoside from quercetin was found in crude extracts from onion bulks of various onion cultivars (cv) and characterized with regard to molecular and catalytic properties. Yellow (cv Sapporoki, Sorachiki, Haranui), red (cv SRG) and white (cv SWG, SWG-HiS, BGS) onions were used to determine the metabolism of one of the main flavonol glucoside in Allium cepa, i.e. quercetin 4'-O-glucoside which averaged to 18.5 mg/100g fresh weight in the yellow cultivars. The red onion had about 3 times that amount while the white cultivar contained only traces of flavonols. Nevertheless, quercetin-4'-O-glucosyltransferase activity (~5.7 nmol x mg protein^-1 x min^-1) was also found in white onion cultivars. The quercetin-4'-O-glucosyltransferase exhibited a high specificity towards flavonols with hydroxylated B-rings and only accepted fisetin with 68% relative activity besides quercetin. The enzyme also demonstrated an almost exclusive specificity for the activated sugar donor UDP-α-D-glucose. The quercetin-4'-O-glucosyltransferase of the yellow cultivar Sapporoki was used to specify its activity across the onion bulk. From outer scale 3 (51.62 nmol x mg protein^-1 x min^-1) to inner scale 6 (51.06 nmol x mg protein^-1 x min^-1) the glucosyltransferase activity was higher than in the first two outer scales (20.48 and 32.85 nmol x mg protein^-1 x min^-1, respectively) indicating an ongoing biosynthesis of quercetin 4'-O-glucoside towards the center of the bulb.
   enzyme: Glyma.03G187600 [Glycine max], encoded by Glyma.03G187600
   enzyme: Glyma.U031524 [Glycine max], encoded by Glyma.U031524
   enzyme: enzyme [Lotus japonicus], encoded by Lj1g0010913, Lj2g0010208, Lj4g0022296, Lj5g0002064
   enzyme: Glyma.01G067100 [Glycine max], encoded by Glyma.01G067100
   enzyme: quercetin 4'-O-glucosyltransferase [Arabidopsis thaliana], encoded by UGT73C5 (AT2G36800); evidence: PMID 15342621. Note: The UDP glycosyltransferase (UGT) encoded by the Arabidopsis UGT73C5 catalyzes the formation of O-glucosides. The activity of enzyme was tested on a variety of cytokinins. Two interesting characteristics emerged from that study: i) in contrast to cytokinin-O-glycosyltransferases from other species [PMID 11331778, 12644686], recombinant Arabidopsis UGT73C5 catalyzes the glucosylation of both trans- and cis-zeatin (albeit with much lesser efficiency that UGT85A1); ii) the N-glucosylation of dihydrozeatin abolished activity of UGT73C5, implying that glucosylation at one site of the cytokinin strongly influences secondary glucosylations; and iii) UGT73C5 catalyzes the O-glucosylation of dihydrozeatin better than other cytokinins and more efficiently than other Arabidopsis O-glucosyltransferases.
   enzyme: quercetin 4'-O-glucosyltransferase [Arabidopsis thaliana], encoded by UGT73C6 (AT2G36790); evidence: PMID 12900416. Note: Using a functional genomics approach to identify candidate genes in mutant lines of Arabidopsis lacking the commonly found flavonol-3-O-rhamnoside-7-O-rhamnosides, the cDNA encoding UDP-glucose:flavonol-3-O-glycoside-7-O-glucosyltransferase (UGT73C6) was isolated from Arabidopsis thaliana. Its molecular function of attaching a glucosyl residue to the 7-O-position of the flavonols kaempferol, quercetin and their 3-O-glycoside derivatives was confirmed by expressing and characterizing the recombinant protein in E. coli. UGT73C6 expressed a 10 time higher specific activity towards kaempferol/quercetin 3-O-rhamnoside in comparison to the corresponding aglycones. The glycosylation pattern obtained from UGT78D1 mutants and the preference of the 7-O-glucosyltransferase (UGT73C6) for glycosides indicates that the 7-O-glucosylation is the second step in forming the predominant flavonol diglycosides (flavonol 3-O-rhamnoside-7-O-rhamnoside, flavonol 3-O-rhamnoside-7-O-glucoside) present in Arabidopsis.
   enzyme: Glyma.09G128400 [Glycine max], encoded by Glyma.09G128400
   enzyme: Glyma.16G176000 [Glycine max], encoded by Glyma.16G176000
7. quercetin 4'-O-β-D-glucoside + UDP-α-D-glucose => quercetin 3,4'-O-diglucoside + UDP (EC 2.4.1; RXN-13765)
   enzyme: quercetin-4',3-O-glucosyltransferase [Allium cepa], encoded by UGT73G1; evidence: PMID 14568073. Note: A flavonol glucosyltransferase was isolated from the epidermis of yellow onions (Allium cepa) recombinantly expressed in Escherichia coli and biochemically characterized with regard to molecular function and catalytic properties. The quercetin-O-glucosyltransferase (UGT73G1) catalyzed the transglucosylation of a wider spectrum of flavonoids but expressing high regiospecificity towards the positions C-3 (C-ring), C-7 (A-ring) and C-4' (B-ring) forming mono- and diglucosides in the process. Within the scope of compounds tested and using quercetin as substrate the monoglucosides quercetin 4'-O-glucoside, quercetin-3-glucoside and quercetin 7-O-glucoside were formed together with the diglucosides quercetin 3,4'-O-diglucoside and quercetin 3,7-O-diglucoside. Quercetin-3-O-glucoside and quercetin 3,4'-O-diglucoside were the main products indicating the involvement of UGT73G1 in the biosynthesis of the predominant flavonol glucosides which occur in onion. The molecular weight of the protein determined by SDS-PAGE was between 52 and 54 kDa but was not further specified. When the recombinant UGT73G1 was incubated with quercetin-3-glucoside the main product was quercetin 3,4'-O-diglucoside and the minor product quercetin 3,7-O-diglucoside indicating that quercetin-3-glucoside is the major intermediate for the biosynthesis of both diglucosides.

Genes (85): UGT74F1, UGT73B4, UGT73G1, Glyma.12G058302, Glyma.06G206700, Lj1g0019313, Glyma.11G134300, UGT89B1, Lj1g0015449, Glyma.08G125600, UGT76E2, UGT71C1, Glyma.03G187600, Glyma.U031524, Lj1g0010913, Glyma.14G046500, Glyma.10G062600, Glyma.19G187000, UGT76E1, Glyma.19G187700, Glyma.19G187100, UGT71C4, Glyma.01G067100, Glyma.10G062300, UGT73C5, Glyma.03G187200, Lj5g0020897, UGT88A1, Lj1g0026479, UGT76E12, UGT76E11, AT2G26480, UGT73B2, UGT73C6, Lj2g0010208, Glyma.19G187500, Lj4g0022296, Glyma.10G262700, Glyma.17G166500, Glyma.19G187400, Glyma.03G187400, Glyma.09G128400, UGT73B1, Lj5g0002064, Glyma.18G274400, UGT71C2, Glyma.16G176000, Lj1g0005780, UGT84B1, Glyma.11G000500, LjContig00222g0010297, Glyma.02G104600, Glyma.02G105300, UGT71D1, Lj3g0021326, LjContig00155g0000309, LjContig00155g0013494, UGT73B3, Lj4g0025345, Lj1g0007161, UF3GT2, F3OGT, Glyma.02G104800, LjContig00155g0015810, Lj4g0004361, FGT, Lj6g0021042, LjContig00155g0015949, Lj4g0013360, UGT71C3, LjContig00155g0014724, UGT78D2, LjContig00155g0003088, UGT71B5, UGT72B3, UGT78D3, UGT71B8, Glyma.02G104700, UGT73B5, UGT71C5, UGT78D1, UGT71B1, UGT73J1, VTC5, VTC2
